The flow central genes in the focal adhesion and MAPK signaling pathway
Genomic signatures of the unjamming transition in compressed human bronchial epithelial cells. Margherita De Marzio, et al. Sci Adv. 2021 Jul;7(30):eabf1088. PMC8302128, F6

Flow central score of genes associated with the (A) focal adhesion and (B) MAPK signaling pathways. For each pathway, the FCSs of the top flow central genes are shown in the left panel. In the right panel, the location of each of the flow central genes within the KEGG () pathway representation is highlighted.
